# hsa-miR-10a-5p

Organism: Homo sapiens
Source: DIANA-TarBase

Experimentally supported targets (107):
NDUFA1, ZBTB18, ZFP36L1, NOL4L, ACTG1, CYFIP1, RPRD1A, PRMT2IP, SSR3, LEPROT, MME, NFIC, IGSF1, CDK6, RALBP1, STAB1, ALDH1A2, FNIP2, PCBP2, TRAPPC12, CTSD, SCARB2, RNF213, NR1D1, AGBL2,
TRIB1, SP1, AKAP13, ATP5PB, MCF2L2, UVSSA, FASN, JUN, IQCB1, RRP1B, CADM1, PPM1G, CLCC1, SNX4, NOP2, ERLIN1, NEDD4L, SPTAN1, MDM2, SPIRE1, ANKRD13A, NOS2, MED1, APRT, CNOT9,
POLR2H, LRRC3, PTPN9, NOB1, EEA1, TNS3, FYRD1, CRY2, BCL2L11, KMT5B, TSEN34, TAPBP, PABPC1, RORA, RIC3, MEDAG, ZNF275, PSMD13, RLIM, CREB1, PLA2G4F, TRIQK, NF2, EXTL3, SF3A3,
ATXN7, HSPA8, MTF2, ESRP2, USP11, UBE2C, PTGS2, NCOA1, ZNF460, TPP2, SERPINE1, TPM4, THUMPD1, DST, ZNF281, RASA2, BLOC1S5, CTNND1, POLR2A, RUNDC3B, ATF4, MOB1A, CTSB, FNDC3B, LSS,
MED12, RIOK3, SLC45A4, H3-3B, KLF11, NAA60, IGBP1
